PKD2 (protein kinase D2)
Homo sapiens, Phospho.ELM

Substrates and sites (1):
- PRKD2 (protein kinase D2): S876 HDMQGLAERISVL; PMID 12058027, 11062248
